EC 1.14.19.40: hex-5-enoyl-[acyl-carrier protein] acetylenase (BRENDA)
Synonyms: jamB

Protein:
- Moorena producens [Zhu 2015]

Substrates and products:
- the enzyme fails to act on 5-hexenoic acid or 5-hexenoyl-CoA; Moorena producens [Zhu 2015]
- hex-5-enoyl-[acyl-carrier protein CamC] + reduced ferredoxin [iron-sulfur] cluster + O2 + H+ -> hex-5-ynoyl-[acyl-carrier protein CamC] + oxidized ferredoxin [iron-sulfur] cluster + H2O; Moorena producens [Zhu 2015]
- hex-5-enoyl-[acyl-carrier protein JamC] + reduced ferredoxin [iron-sulfur] cluster + O2 + H+ -> hex-5-ynoyl-[acyl-carrier protein JamC] + oxidized ferredoxin [iron-sulfur] cluster + H2O; Moorena producens [Zhu 2015]

Cofactors:
- Ferredoxin; Moorena producens [Zhu 2015]

Localisation:
- membrane; Moorena producens [Zhu 2015]

Cloning:
- expressed in Escherichia coli BL21(DE3) cells; Moorena producens [Zhu 2015]

Names used:
- jamB; Moorena producens [Zhu 2015]

References:
[Zhu 2015] Zhu, X.; Liu, J.; Zhang, W. De novo biosynthesis of terminal alkyne-labeled natural products (2015), Nat. Chem. Biol., 11, 115-120.